Reaction class: C1c-C2c:*-*:C1a+C1a+C2c-C1a+C1a+C2b; C2c-C2b:C2a-*:C1b+C1c-C1b+C2c
KEGG reaction class RC01154 (atom-type changes at the reaction centre, the different atoms and the matched atoms)

[Substrate-product pairs]
- Desmosterol / 24-Methylenecholesterol
- Cycloartenol / 24-Methylidenecycloartanol
- Fecosterol / Zymosterol

[Reactions]
- Desmosterol + S-Adenosyl-L-methionine <=> 24-Methylenecholesterol + S-Adenosyl-L-homocysteine (R03725)
- S-Adenosyl-L-methionine + Zymosterol <=> S-Adenosyl-L-homocysteine + Fecosterol (R04427)
- Cycloartenol + S-Adenosyl-L-methionine <=> 24-Methylidenecycloartanol + S-Adenosyl-L-homocysteine (R07481)

[Pathways]
- Steroid biosynthesis (rn00100)
- Metabolic pathways (rn01100)
- Biosynthesis of secondary metabolites (rn01110)

[Orthologs]
- sterol 24-C-methyltransferase [EC:2.1.1.41] (K00559)
